MNXR205768: reaction in the MetaNetX namespace

Reaction: (6R)-L-erythro-5,6,7,8-tetrahydrobiopterin [side 1] = (6R)-L-erythro-5,6,7,8-tetrahydrobiopterin [side 2]
Mass and charge balanced. Transport between compartments.
Compounds:
- (6R)-L-erythro-5,6,7,8-tetrahydrobiopterin (MNXM1364259; chebi:59560), C9H15N5O3, charge 0, SMILES C[C@H](O)[C@H](O)[C@H]1CNC2=C(N1)C(=O)NC(N)=N2

The same reaction in each source database:
- VMH HMR_9673: 5,6,7,8-tetrahydrobiopterin [nucleus] => 5,6,7,8-tetrahydrobiopterin [cytosol]
- VMH THBPTt: 5,6,7,8-tetrahydrobiopterin [cytosol] => 5,6,7,8-tetrahydrobiopterin [extracellular]
